Gjb2 (MGI:MGI:95720)
GO-CAM causal activity model. Organism: Mus musculus.

Annotated activities:
- Gjb2 acts causally upstream of or within gap junction assembly (occurs in cochlea) [mutant phenotype: PMID 24590285]
- Gjb2 has protein binding; input Gjb6 [physical interaction: PMID 14595769]
Other statements:
- Gjb2 (located in gap junction (part of cochlea)) [direct assay: PMID 24590285]
- Gjb2 (located in gap junction (part of luminal epithelial cell of mammary gland)) [direct assay: PMID 20089884]
- Gjb2 (located in gap junction) [direct assay: PMID 14595769]